Organism: Homo sapiens

Regulation collected from pathway and interaction resources:
HOXB13 (Homeobox protein Hox-B13) induces transcription of [this gene product] [ExTRI, NTNU.Curated; PMID 24390282]
hsa-miR-30c targets the mRNA of [this gene product] [miRTarBase; PMID 24623846]
Binding partners, no direction known: CATSPER1 [HuRI, IntAct; PMID 25416956, 32296183]; CCNK [HPRD, SPIKE; PMID 16189514, 16713569]; DTX2 [HPRD, IntAct, SPIKE; PMID 16189514, 25416956, 16713569]; FHL3 [HPRD, SPIKE; PMID 16189514]; FRS3 [HuRI, IntAct; PMID 25416956, 32296183]; LMO3 [HPRD, SPIKE; PMID 16189514, 16713569]; RFX2 [HPRD, HuRI, IntAct, SPIKE; PMID 16189514, 32296183]; RFX3 [HPRD, SPIKE; PMID 16189514]; SNRPB [HuRI, IntAct; PMID 25416956, 32296183]; SS18L1 [HPRD, HuRI, SPIKE; PMID 16189514]

Intercellular roles and location: intracellular

Target: RFX6
Identifier: Q8HWS3
Protein name: DNA-binding protein RFX6